Caption: Thiopurine metabolic pathway.
Paper: Monitoring thiopurine metabolites in inflammatory bowel disease. Yago González-Lama, et al. Frontline Gastroenterol. 2016 Oct;7(4):301-307. PMC5369498, F1
Pathway figure: Thiopurine metabolic pathway
